Complex: GNAI1-GNB1-GNGT1-NTS-NTSR1 complex
Species: Homo sapiens
Database: CORUM
Synonyms: NTS-NTSR1-Galphai1beta1gamma1 complex
Functions: G protein-coupled receptor signaling pathway; G protein-coupled neurotensin receptor activity
Disease: NTSR1 is a class A GPCR that responds to neurotensin (NTS), a 13-residue peptide implicated in the pathogenesis of schizophrenia, antinociception, hypothermia, Parkinson's disease and tumor growth (PMID: 33633398).
Cell line: in vitro
Purification: electron microscopy
Reference: PMID 33633398

Subunits (5):
- GNAI1 (G protein subunit alpha i1): Guanine nucleotide-binding protein G(i) subunit alpha-1
- GNB1 (G protein subunit beta 1): Guanine nucleotide-binding protein G(I)/G(S)/G(T) subunit beta-1
- GNGT1 (G protein subunit gamma transducin 1): Guanine nucleotide-binding protein G(T) subunit gamma-T1
- NTS (neurotensin): Neurotensin/neuromedin N
- NTSR1 (neurotensin receptor 1): Neurotensin receptor type 1
